Selective elimination of messenger RNA underlies the mitosis–meiosis switch in fission yeast
The selective elimination of messenger RNA underlies the mitosis–meiosis switch in fission yeast. Masayuki YAMAMOTO. Proc Jpn Acad Ser B Phys Biol Sci. 2010 Oct 8;86(8):788-797. PMC3037521, Figure 2

Signal transduction pathways that regulate the initiation of meiosis in fission yeast. Four pathways that regulate expression of the ste11 gene, which encodes a transcription factor crucial for sexual development, are schematically depicted. From left to right: The cAMP pathway response to glucose; the TORC1 pathway response to nitrogen sources; the MAP kinase pathway response to mating pheromones; and the MAP kinase pathway response to environmental stresses. The former two pathways down-regulate, whereas the latter two up-regulate, ste11 expression. Reproduced from Ref. with some modifications.

Possible Homo sapiens genes, matched automatically to the figure's text: TSC1, TSC2, PER1, TF
